PIPs transport between early endosome and Golgi membranes

Organism: Homo sapiens
Source: Reactome R-HSA-1660537; GO: phospholipid translocation (GO:0045332)

The phosphoinositide phosphatidylinositol 3,5-bisphosphate (PI(3,5)P2) is exported from the early endosome membrane to the Golgi membrane (Rutherford et al. 2006).
PMID: 16954148

Part of: PI Metabolism

Steps:

(1) PI(3,5)P2 transports from the early endosome membrane to the Golgi membrane
Inputs: PI(3,5)P2 [early endosome membrane]
Outputs: PI(3,5)P2 [Golgi membrane]
Phosphatidylinositol 3,5-bisphosphate (PI(3,5)P2) translocates from the early endosome membrane to the Golgi membrane (Rutherford et al. 2006).
Where:
  PI(3,5)P2 = 1-phosphatidyl-1D-myo-inositol 3,5-bisphosphate(5-)
PMID: 16954148
Follows, from another pathway: PI3P is phosphorylated to PI(3,5)P2 by PIKFYVE at the early endosome membrane (in Synthesis of PIPs at the early endosome membrane)
Leads on, in another pathway, to: PI(3,5)P2 is dephosphorylated to PI3P by FIG4 at the Golgi membrane (in Synthesis of PIPs at the Golgi membrane); Presence of PI(3,5)P2 stimulates the maturation of the early endosome into the late endosome (in PIPs transport between early and late endosome membranes)